MNXR194593: reaction in the MetaNetX namespace

Reaction: GDP (MNXM1103285) + an alpha-D-mannosylinositol-1-phospho-N-(2-hydroxyacyl)-4R-hydroxysphingoid base (MNXM1133495) + H(+) (MNXM1) = GDP-alpha-D-mannose (MNXM1104188) + an inositol-1-phospho-N-(2-hydroxyacyl)-4R-hydroxysphingoid base (MNXM729780)
Mass and charge balanced.
Compounds:
- GDP (MNXM1103285; chebi:58189), C10H12N5O11P2, charge -3, SMILES NC1=NC2=C(N=CN2[C@@H]2O[C@H](COP(=O)([O-])OP(=O)([O-])[O-])[C@@H](O)[C@H]2O)C(=O)N1
- an alpha-D-mannosylinositol-1-phospho-N-(2-hydroxyacyl)-4R-hydroxysphingoid base (MNXM1133495; chebi:167046), C18H31NO18P*2, charge -1, SMILES [*]C(O)C(=O)N[C@@H](COP(=O)([O-])O[C@@H]1[C@H](O)[C@H](O)[C@@H](O)[C@H](O)[C@H]1O[C@H]1O[C@H](CO)[C@@H](O)[C@H](O)[C@@H]1O)[C@H](O)[C@@H]([*])O
- H(+) (MNXM1; mnx:PROTON), H, charge 1, SMILES [H+]
- GDP-alpha-D-mannose (MNXM1104188; chebi:57527), C16H23N5O16P2, charge -2, SMILES NC1=NC2=C(N=CN2[C@@H]2O[C@H](COP(=O)([O-])OP(=O)([O-])O[C@H]3O[C@H](CO)[C@@H](O)[C@H](O)[C@@H]3O)[C@@H](O)[C@H]2O)C(=O)N1
- an inositol-1-phospho-N-(2-hydroxyacyl)-4R-hydroxysphingoid base (MNXM729780; chebi:74596), C12H21NO13P*2, charge -1, SMILES [*]C(O)C(=O)N[C@@H](COP(=O)([O-])O[C@@H]1[C@H](O)[C@H](O)[C@@H](O)[C@H](O)[C@H]1O)[C@H](O)[C@@H]([*])O

The same reaction in each source database:
- Rhea 66292: an inositol-1-phospho-N-(2-hydroxyacyl)-4R-hydroxysphingoid base + GDP-alpha-D-mannose = an alpha-D-mannosylinositol-1-phospho-N-(2-hydroxyacyl)-4R-hydroxysphingoid base + GDP + H(+)
